RHEA:29503: patchoulol synthase

Enzyme classification: EC 4.2.3.70, patchoulol synthase
Equation: (2E,6E)-farnesyl diphosphate + H2O = patchoulol + diphosphate
Participants:
- (2E,6E)-farnesyl diphosphate [2-trans,6-trans-farnesyl diphosphate(3−)]: CHEBI:175763; formula C15H25O7P2, charge -3; SMILES CC(C)=CCC/C(C)=C/CC/C(C)=C/COP(=O)([O-])OP(=O)([O-])[O-]
- H2O [water]: CHEBI:15377; formula H2O, charge 0; SMILES O
- patchoulol [patchouli alcohol]: CHEBI:7940; formula C15H26O, charge 0; SMILES C[C@H]1CC[C@@]2(O)C(C)(C)[C@@H]3CC[C@@]2(C)[C@H]1C3
- diphosphate [diphosphate(3−)]: CHEBI:33019; formula HO7P2, charge -3; SMILES O=P([O-])([O-])OP(=O)([O-])O
Reaction SMILES (left to right): CC(C)=CCC/C(C)=C/CC/C(C)=C/COP(=O)([O-])OP(=O)([O-])[O-].[H]O[H]>>[H][C@@]12CC[C@@]3(C)[C@@]([H])(C1)[C@@H](C)CC[C@@]3(O)C2(C)C.O=P([O-])([O-])OP(=O)([O-])O
Status: approved, chemically balanced.
Cross-references: MetaCyc RXN-10600; KEGG R09629

Enzymes curated in Swiss-Prot (1 proteins, 1 organisms):
- Pogostemon cablin (Patchouli) (Mentha cablin): Patchoulol synthase (Q49SP3; experimental; PMID:16970904, PMID:20148554, PMID:2171435, PMID:3038029)

Literature: PMID:20148554, PMID:3038029, PMID:2171435
